Sulfathiazole Drug Metabolism Action Pathway (SMP0143991, PW145659)

Organism: Homo sapiens
Category: Metabolite Pathway / Drug Action

Compounds and other labels in the diagram:
Sulfathiazole